Relations of Homo sapiens SLC1A1 in Comparative Toxicogenomics Database, through Pathway Commons
This database curates links between chemicals and genes. Its gene-to-gene pairs are inferred by rule, often only because both genes are linked to the same chemical, so the cited papers may not show a direct effect.

SLC1A1 has its expression controlled by NOG [PMID 27188386]; TGFB1 [PMID 30165855].
SLC1A1 is affected by 17beta-estradiol [PMID 18191855, 19619570, 20660070, 30165855, 31614463]; 2,3,7,8-tetrachlorodibenzodioxine [PMID 19619570, 19901195, 33387578]; 2-palmitoylglycerol [PMID 37199045]; Diallyl sulfide [PMID 36758788]; N(alpha)-methyl-L-tryptophan [PMID 31054353]; Selenium [PMID 19244175]; Vanadium [PMID 19000753]; afimoxifene [PMID 19901195]; aflatoxin B1 [PMID 20106945, 22100608, 30157460]; all-trans-retinoic acid [PMID 21934132]; aristolochic acid A [PMID 33212167]; benzo[a]pyrene [PMID 15034205, 22316170, 27901495, 30157460]; benzo[a]pyrene diol epoxide I [PMID 19150397]; benzo[e]pyrene [PMID 30157460]; bis(2-ethylhexyl) phthalate [PMID 31163220]; bisphenol A [PMID 21980460, 28505145, 30248606, 31601247, 31715268]; calcitriol [PMID 16002434]; carbamazepine [PMID 25979313]; cisplatin [PMID 21791302]; cobalt dichloride [PMID 19376846]; cyclosporin A [PMID 20106945, 27989131]; diallyl disulfide [PMID 36758788]; dinophysistoxin 1 [PMID 28939011]; dorsomorphin [PMID 27188386]; doxorubicin [PMID 29803840].
SLC1A1 is affected by entinostat [PMID 27188386]; fonofos [PMID 22847954]; fulvestrant [PMID 31601247]; ivermectin [PMID 32959892]; menadione [PMID 20044591]; methapyrilene [PMID 30157460]; methylmercury chloride [PMID 23179753, 28001369, 32061141]; panobinostat [PMID 21791302]; parathion [PMID 22847954]; perfluorononanoic acid [PMID 32588087]; phenylmercury acetate [PMID 26272509, 27188386]; potassium chromate [PMID 22714537]; progesterone [PMID 20660070, 21540246, 23012394, 23018184]; rotenone [PMID 23186747, 29955902]; silicon dioxide [PMID 25895662]; sunitinib [PMID 31533062]; terbufos [PMID 22847954]; tert-butyl hydroperoxide [PMID 15336504]; trichostatin A [PMID 24935251, 26705709]; tunicamycin [PMID 22378314]; valproic acid [PMID 19101580, 23179753, 24383497, 24935251, 25979313, 26272509 and 2 more]; vorinostat [PMID 18769122]; zidovudine [PMID 24292225].